# ATP-binding cassette, subfamily B, heavy metal transporter
KEGG ortholog K24821
Symbol: atm1, pexA

Pathways
* ABC transporters (map02010)

Functional classification
* KEGG Orthology (KO) > Brite Hierarchies > Protein families: signaling and cellular processes > Transporters
* Transporters > ABC transporters, eukaryotic type > ABCB (MDR/TAP) subfamily > ABCB-BAC subgroup

Cross-references
* COG: COG5265
* TC: 3.A.1.210.3 3.A.1.210.9 3.A.1.210.11 3.A.1.210.15

References
* Fan C et al. A structural framework for unidirectional transport by a bacterial ABC exporter. Proc Natl Acad Sci U S A 117:19228-19236 (2020) doi:10.1073/pnas.2006526117
* Riedel S et al. The ABCB7-Like Transporter PexA in Rhodobacter capsulatus Is Involved in the Translocation of Reactive Sulfur Species. Front Microbiol 10:406 (2019) doi:10.3389/fmicb.2019.00406
* Mikolay A and Nies DH. The ABC-transporter AtmA is involved in nickel and cobalt resistance of Cupriavidus metallidurans strain CH34. Antonie Van Leeuwenhoek 96:183-91 (2009) doi:10.1007/s10482-008-9303-6
